Quercetin (part 12 of 13)
Homo sapiens, Comparative Toxicogenomics Database, MeSH D011794

- SB 203580 inhibits the reaction [Quercetin results in increased positive regulation of apoptotic process], in Stomach, Cell Line, Tumor (PMID 24647664)
- SB 203580 inhibits the reaction [Quercetin results in increased positive regulation of apoptotic process], in MCF-7 Cells (PMID 20083342)
- benzyloxycarbonyl-valyl-alanyl-aspartyl-fluoromethane inhibits the reaction [Quercetin results in increased positive regulation of autophagic cell death], in HL-60 Cells (PMID 28251795)
- Quercetin results in increased positive regulation of autophagic cell death, in HL-60 Cells (PMID 28251795)
- Quercetin results in increased positive regulation of autophagosome assembly, in Myeloid Progenitor Cells, Cell Line, Tumor (PMID 25293876)
- Quercetin results in increased positive regulation of autophagosome assembly, in HL-60 Cells (PMID 28251795)
- benzyloxycarbonyl-valyl-alanyl-aspartyl-fluoromethane inhibits the reaction [[Quercetin co-treated with TNFSF10 protein] results in increased positive regulation of cell death], in Lung, Cell Line, Tumor (PMID 17548900)
- Emulsions promotes the reaction [Quercetin inhibits the reaction [Paraquat results in increased positive regulation of cell death]], in Lymphocytes (PMID 32527420)
- Go 6976 inhibits the reaction [[Quercetin co-treated with TNFSF10 protein] results in increased positive regulation of cell death], in Lung, Cell Line, Tumor (PMID 17548900)
- Quercetin analog results in increased positive regulation of cell death, in Colon, Cell Line, Tumor (PMID 25289772)
- [Quercetin co-treated with TNFSF10 protein] results in increased positive regulation of cell death, in Lung, Cell Line, Tumor (PMID 17548900)
- Quercetin inhibits the reaction [Fluorouracil results in increased positive regulation of cell death], in Ovary, Cell Line, Tumor (PMID 24999622)
- Quercetin inhibits the reaction [ochratoxin A results in increased positive regulation of cell death], in Leukocytes, Mononuclear, Cells, Cultured (PMID 25532488)
- Quercetin inhibits the reaction [Paclitaxel results in increased positive regulation of cell death], in Ovary, Cell Line, Tumor (PMID 24999622)
- Quercetin inhibits the reaction [Paraquat results in increased positive regulation of cell death], in Lymphocytes (PMID 32527420)
- Quercetin inhibits the reaction [pirarubicin results in increased positive regulation of cell death], in Ovary, Cell Line, Tumor (PMID 24999622)
- Quercetin inhibits the reaction [sodium arsenite affects positive regulation of cell death], in MCF-7 Cells (PMID 17931660)
- Quercetin promotes the reaction [Doxorubicin results in increased positive regulation of cell death], in K562 Cells (PMID 21867607)
- Quercetin promotes the reaction [Doxorubicin results in increased positive regulation of cell death], in HL-60 Cells (PMID 25687049)
- Quercetin promotes the reaction [Doxorubicin results in increased positive regulation of cell death], in Prostate, Cell Line, Tumor (PMID 25411067)
- Quercetin promotes the reaction [Doxorubicin results in increased positive regulation of cell death], in HeLa Cells (PMID 25411067)
- Quercetin promotes the reaction [Doxorubicin results in increased positive regulation of cell death], in MCF-7 Cells (PMID 25411067)
- Quercetin promotes the reaction [Doxorubicin results in increased positive regulation of cell death], in Hep G2 Cells (PMID 25411067)
- Quercetin results in increased positive regulation of cell death, in Prostate, Cell Line, Tumor (PMID 25411067, 25446499)
- Quercetin results in increased positive regulation of cell death, in HeLa Cells (PMID 25411067, 25446499)
- Quercetin results in increased positive regulation of cell death, in HCT116 Cells (PMID 25446499)
- Quercetin results in increased positive regulation of cell death, in MCF-7 Cells (PMID 24368982, 25411067, 25446499)
- Quercetin results in increased positive regulation of cell death, in HEK293 Cells (PMID 25446499)
- Quercetin results in increased positive regulation of cell death, in Human Umbilical Vein Endothelial Cells, Cell Line, Transformed (PMID 22902249)
- Quercetin results in increased positive regulation of cell death, in Mouth, Epithelial Cells, Cell Line, Tumor (PMID 16158945)
- Quercetin results in increased positive regulation of cell death, in Submandibular Gland, Cell Line, Tumor (PMID 16158945)
- Quercetin results in increased positive regulation of cell death, in Gingiva, Fibroblasts, Cells, Cultured (PMID 16158945)
- Quercetin results in increased positive regulation of cell death, in Dental Pulp, Cells, Cultured (PMID 16158945, 24102669)
- Quercetin results in increased positive regulation of cell death, in Hep G2 Cells (PMID 24368982, 25411067, 26311153)
- Quercetin results in increased positive regulation of cell death, in Colon, Cell Line, Tumor (PMID 22830632)
- Quercetin results in increased positive regulation of cell death, in Duodenum, Cell Line, Tumor (PMID 22830632)
- Quercetin results in increased positive regulation of cell death, in HL-60 Cells (PMID 24368982)
- Quercetin results in increased positive regulation of cell death, in Mammary Glands, Human, Cell Line, Tumor (PMID 23664836)
- [Resveratrol co-treated with Quercetin] affects positive regulation of cell death, in HT29 Cells (PMID 23530649)
- TNFRSF10B protein promotes the reaction [[Quercetin co-treated with TNFSF10 protein] results in increased positive regulation of cell death], in Lung, Cell Line, Tumor (PMID 17548900)
- Quercetin results in increased positive regulation of cell differentiation, in Neural Stem Cells, Cell Line, Tumor (PMID 12227197)
- Quercetin inhibits the reaction [Paclitaxel results in decreased positive regulation of cell-matrix adhesion], in HeLa Cells (PMID 11597122)
- Quercetin inhibits the reaction [Paclitaxel results in decreased positive regulation of cell-matrix adhesion], in MCF-7 Cells (PMID 11597122)
- MIR21 mRNA inhibits the reaction [[Quercetin co-treated with hyperoside] results in decreased positive regulation of cell migration], in Prostate, Cell Line, Tumor (PMID 25354548)
- Quercetin inhibits the reaction [EGF protein results in increased positive regulation of cell migration], in Pancreas, Cell Line, Tumor (PMID 26109002)
- Quercetin results in decreased positive regulation of cell migration, in Hep G2 Cells (PMID 19207037)
- Quercetin results in decreased positive regulation of cell migration, in Neuroglia, Cell Line, Tumor (PMID 25481090, 27468969)
- Quercetin results in decreased positive regulation of cell migration, in Prostate, Cell Line, Tumor (PMID 26676551)
- Quercetin results in decreased positive regulation of cell migration, in Human Umbilical Vein Endothelial Cells (PMID 26676551)
- dorsomorphin inhibits the reaction [Quercetin results in decreased positive regulation of cell population proliferation], in MCF-7 Cells (PMID 19293639)
- dorsomorphin inhibits the reaction [Quercetin results in decreased positive regulation of cell population proliferation], in HT29 Cells (PMID 19293639)
- epigallocatechin gallate promotes the reaction [Quercetin results in decreased positive regulation of cell population proliferation], in MCF-7 Cells (PMID 19017364)
- HSPB1 mRNA inhibits the reaction [Quercetin results in decreased positive regulation of cell population proliferation], in U937 Cells (PMID 26648539)
- MIR21 mRNA inhibits the reaction [[Quercetin co-treated with hyperoside] results in decreased positive regulation of cell population proliferation], in Prostate, Cell Line, Tumor (PMID 25354548)
- [Quercetin co-treated with hyperoside] results in decreased positive regulation of cell population proliferation, in Prostate, Cell Line, Tumor (PMID 25354548)
- Quercetin inhibits the reaction [EGF protein results in increased positive regulation of cell population proliferation], in Prostate, Cell Line, Tumor (PMID 12888923)
- Quercetin inhibits the reaction [IL1B protein results in increased positive regulation of cell population proliferation], in Synovial Membrane, Fibroblasts, Cells, Cultured (PMID 22592909)
- Quercetin inhibits the reaction [TGFA protein results in increased positive regulation of cell population proliferation], in Prostate, Cell Line, Tumor (PMID 12888923)
- Quercetin promotes the reaction [Glucose results in decreased positive regulation of cell population proliferation], in Human Umbilical Vein Endothelial Cells (PMID 25373458)
- Quercetin results in decreased positive regulation of cell population proliferation, in Myeloid Progenitor Cells, Cell Line, Tumor (PMID 25084985)
- Quercetin results in decreased positive regulation of cell population proliferation, in Neural Stem Cells, Cell Line, Tumor (PMID 12227197)
- Quercetin results in decreased positive regulation of cell population proliferation, in K562 Cells (PMID 21867607)
- Quercetin results in decreased positive regulation of cell population proliferation, in U937 Cells (PMID 26648539)
- Quercetin results in decreased positive regulation of cell population proliferation, in Hep G2 Cells (PMID 19623560, 22335904)
- Quercetin results in decreased positive regulation of cell population proliferation, in Prostate, Cell Line, Tumor (PMID 12888923, 20596804, 26676551)
- Quercetin results in decreased positive regulation of cell population proliferation, in MCF-7 Cells (PMID 19017364, 19293639, 23664836)
- Quercetin results in decreased positive regulation of cell population proliferation, in Neuroglia, Cell Line, Tumor (PMID 21867678)
- Quercetin results in decreased positive regulation of cell population proliferation, in Pleura, Epithelial Cells, Cell Line, Tumor (PMID 25896339)
- Quercetin results in decreased positive regulation of cell population proliferation, in Human Umbilical Vein Endothelial Cells (PMID 26676551)
- Quercetin results in decreased positive regulation of cell population proliferation, in Synovial Membrane, Fibroblasts, Cells, Cultured (PMID 22592909)
- Quercetin results in decreased positive regulation of cell population proliferation, in HT29 Cells (PMID 19293639)
- Quercetin results in decreased positive regulation of cell population proliferation, in Lung, Cell Line, Tumor (PMID 9224209)
- Quercetin results in decreased positive regulation of cell population proliferation, in Lung, Tumor Cells, Cultured (PMID 9224209)
- Quercetin results in increased positive regulation of cellular senescence, in Neuroglia, Cell Line, Tumor (PMID 25481090)
- benzyloxycarbonyl-valyl-alanyl-aspartic acid inhibits the reaction [Quercetin results in increased positive regulation of cysteine-type endopeptidase activity involved in execution phase of apoptosis], in Pleura, Epithelial Cells, Cell Line, Tumor (PMID 25896339)
- NFE2L2 protein inhibits the reaction [Quercetin results in increased positive regulation of cysteine-type endopeptidase activity involved in execution phase of apoptosis], in Pleura, Epithelial Cells, Cell Line, Tumor (PMID 25896339)
- Quercetin results in increased positive regulation of cysteine-type endopeptidase activity involved in execution phase of apoptosis, in Pleura, Epithelial Cells, Cell Line, Tumor (PMID 25896339)
- Quercetin inhibits the reaction [o,p'-DDT results in increased positive regulation of cytolysis], in Liver, Hepatocytes, Cell Line (PMID 35122929)
- Quercetin results in increased positive regulation of cytosolic calcium ion concentration, in Pancreatic Ducts, Epithelial Cells, Cell Line, Tumor (PMID 24368982)
- Quercetin results in increased positive regulation of cytosolic calcium ion concentration, in Stomach, Cell Line, Tumor (PMID 30152185)
- 1-(6-((3-methoxyestra-1,3,5(10)-trien-17-yl)amino)hexyl)-1H-pyrrole-2,5-dione inhibits the reaction [Quercetin results in increased positive regulation of cytosolic calcium ion concentration involved in phospholipase C-activating G protein-coupled signaling pathway], in Hepatocytes, Cell Line, Tumor (PMID 26341291)
- 2-aminoethoxydiphenyl borate inhibits the reaction [Quercetin results in increased positive regulation of cytosolic calcium ion concentration involved in phospholipase C-activating G protein-coupled signaling pathway], in Hepatocytes, Cell Line, Tumor (PMID 26341291)
- Egtazic Acid inhibits the reaction [Quercetin results in increased positive regulation of cytosolic calcium ion concentration involved in phospholipase C-activating G protein-coupled signaling pathway], in Hepatocytes, Cell Line, Tumor (PMID 26341291)
- Quercetin results in increased positive regulation of cytosolic calcium ion concentration involved in phospholipase C-activating G protein-coupled signaling pathway, in Hepatocytes, Cell Line, Tumor (PMID 26341291)
- Quercetin results in increased positive regulation of DNA catabolic process, in Skin, Epithelial Cells, Cell Line, Tumor (PMID 32229109)
- Quercetin results in increased positive regulation of DNA damage response, signal transduction by p53 class mediator, in Connective Tissue, Cell Line, Tumor (PMID 25078064)
- Quercetin results in increased positive regulation of endoplasmic reticulum stress-induced intrinsic apoptotic signaling pathway, in Pancreatic Ducts, Epithelial Cells, Cell Line, Tumor (PMID 24368982)
- Quercetin results in decreased positive regulation of ERK1 and ERK2 cascade, in Neuroglia, Cell Line, Tumor (PMID 25481090)
- Quercetin inhibits the reaction [[Methionine deficiency co-treated with Choline deficiency] results in increased positive regulation of fatty acid transport], in Liver, Cell Line, Tumor (PMID 25712622)
- Quercetin inhibits the reaction [[[Methionine deficiency co-treated with Choline deficiency] results in increased positive regulation of fatty acid transport] which results in increased uptake of Fatty Acids], in Liver, Cell Line, Tumor (PMID 25712622)
- 2-(2-chloro-4-iodophenylamino)-N-cyclopropylmethoxy-3,4-difluorobenzamide inhibits the reaction [Quercetin results in decreased positive regulation of G1/S transition of mitotic cell cycle], in Myeloid Progenitor Cells, Cell Line, Tumor (PMID 25293876)
- pyrazolanthrone inhibits the reaction [Quercetin results in decreased positive regulation of G1/S transition of mitotic cell cycle], in Myeloid Progenitor Cells, Cell Line, Tumor (PMID 25293876)
- [Quercetin co-treated with hyperoside] results in decreased positive regulation of G1/S transition of mitotic cell cycle, in Prostate, Cell Line, Tumor (PMID 25354548)
- Quercetin results in decreased positive regulation of G1/S transition of mitotic cell cycle, in Stomach, Cell Line, Tumor (PMID 24647664)
- Quercetin results in decreased positive regulation of G1/S transition of mitotic cell cycle, in Prostate, Cell Line, Tumor (PMID 16898267)
- Quercetin results in decreased positive regulation of G1/S transition of mitotic cell cycle, in Hep G2 Cells (PMID 19623560)
- Quercetin results in decreased positive regulation of G1/S transition of mitotic cell cycle, in Myeloid Progenitor Cells, Cell Line, Tumor (PMID 25293876)
- Quercetin affects the reaction [Paclitaxel results in decreased positive regulation of G2/M transition of mitotic cell cycle], in HeLa Cells (PMID 11597122)
- Quercetin affects the reaction [Paclitaxel results in decreased positive regulation of G2/M transition of mitotic cell cycle], in MCF-7 Cells (PMID 11597122)
- Quercetin results in decreased positive regulation of G2/M transition of mitotic cell cycle, in Myeloid Progenitor Cells, Cell Line, Tumor (PMID 25084985)
- Quercetin results in decreased positive regulation of glucose import, in Mammary Glands, Human, Cell Line, Tumor (PMID 23664836)
- [Quercetin results in decreased positive regulation of glucose import] which results in decreased uptake of Deoxyglucose, in Mammary Glands, Human, Cell Line, Tumor (PMID 23664836)
- Quercetin inhibits the reaction [ochratoxin A results in decreased positive regulation of glutathione peroxidase activity], in Leukocytes, Mononuclear, Cells, Cultured (PMID 25532488)
- Quercetin inhibits the reaction [Palmitates results in increased positive regulation of I-kappaB kinase/NF-kappaB signaling], in Human Umbilical Vein Endothelial Cells (PMID 23504962)
- Quercetin results in decreased positive regulation of inflammatory response, in Conjunctiva, Epithelial Cells, Cell Line (PMID 26066604)
- Quercetin results in decreased positive regulation of inflammatory response, in Cornea, Epithelial Cells, Cell Line (PMID 26066604)
- [Quercetin results in decreased positive regulation of NIK/NF-kappaB signaling] which results in decreased positive regulation of interleukin-6 production, in Blood, Leukocytes, Mononuclear, Cells, Cultured (PMID 20828867)
- Quercetin results in increased positive regulation of intrinsic apoptotic signaling pathway, in Ovary, Cell Line, Tumor (PMID 30639267)
- Quercetin metabolite results in increased positive regulation of keratinocyte apoptotic process, in Keratinocytes, Cell Line (PMID 19138980)
- Quercetin results in increased positive regulation of keratinocyte apoptotic process, in Keratinocytes, Cell Line (PMID 19138980)
- Quercetin results in increased positive regulation of lipid catabolic process, in Adipocytes, Stem Cells, Cell Line, Transformed (PMID 25345581)
- Quercetin inhibits the reaction [[Methionine deficiency co-treated with Choline deficiency] results in increased positive regulation of lipid storage], in Liver, Cell Line, Tumor (PMID 25712622)
- Quercetin inhibits the reaction [Tetradecanoylphorbol Acetate results in increased positive regulation of megakaryocyte differentiation], in Erythroblasts, Cell Line, Tumor (PMID 20523355)
- Quercetin results in increased positive regulation of mitochondrial depolarization, in Stomach, Cell Line, Tumor (PMID 24647664)
- Quercetin inhibits the reaction [Palmitates results in decreased positive regulation of mitochondrial membrane potential], in Human Umbilical Vein Endothelial Cells (PMID 23504962)
- Quercetin results in decreased positive regulation of mitochondrial membrane potential, in Myeloid Progenitor Cells, Cell Line, Tumor (PMID 25293876)
- Quercetin results in decreased positive regulation of mitochondrial membrane potential, in Pancreatic Ducts, Epithelial Cells, Cell Line, Tumor (PMID 24368982)
- Quercetin results in decreased positive regulation of mitochondrial membrane potential, in Synovial Membrane, Fibroblasts, Cells, Cultured (PMID 22983795)
- Quercetin results in decreased positive regulation of mitochondrial membrane potential, in Stomach, Cell Line, Tumor (PMID 30152185)
- benzyloxycarbonyl-valyl-alanyl-aspartic acid inhibits the reaction [Quercetin results in decreased positive regulation of mitotic cell cycle], in Pleura, Epithelial Cells, Cell Line, Tumor (PMID 25896339)
- NFE2L2 protein inhibits the reaction [Quercetin results in decreased positive regulation of mitotic cell cycle], in Pleura, Epithelial Cells, Cell Line, Tumor (PMID 25896339)
- Quercetin results in decreased positive regulation of mitotic cell cycle, in Pleura, Epithelial Cells, Cell Line, Tumor (PMID 25896339)
- Quercetin results in decreased positive regulation of mitotic cell cycle phase transition, in HeLa Cells (PMID 11597122)
- Quercetin results in decreased positive regulation of mitotic cell cycle phase transition, in MCF-7 Cells (PMID 11597122)
- Quercetin results in decreased positive regulation of MyD88-dependent toll-like receptor signaling pathway, in Blood, Leukocytes, Mononuclear, Cells, Cultured (PMID 20828867)
- Quercetin results in increased positive regulation of necrotic cell death, in Neural Stem Cells, Cell Line, Tumor (PMID 19112469)
- Quercetin results in decreased positive regulation of NF-kappaB transcription factor activity, in Neuroglia, Cell Line, Tumor (PMID 21867678)
- Quercetin inhibits the reaction [IL1B protein results in increased positive regulation of NIK/NF-kappaB signaling], in Keratinocytes, Cells, Cultured (PMID 21282043)
- Quercetin inhibits the reaction [[IL1B protein results in increased positive regulation of NIK/NF-kappaB signaling] which affects the localization of RELA protein], in Keratinocytes, Cells, Cultured (PMID 21282043)
- Quercetin inhibits the reaction [TNF protein results in increased positive regulation of NIK/NF-kappaB signaling], in Hep G2 Cells (PMID 22452660)
- Quercetin inhibits the reaction [[TNF protein results in increased positive regulation of NIK/NF-kappaB signaling] which affects the localization of and results in increased activity of RELA protein], in Hep G2 Cells (PMID 22452660)
- Quercetin results in decreased positive regulation of NIK/NF-kappaB signaling, in Blood, Leukocytes, Mononuclear, Cells, Cultured (PMID 20828867)
- [Quercetin results in decreased positive regulation of NIK/NF-kappaB signaling] which affects the localization of RELA protein, in Blood, Leukocytes, Mononuclear, Cells, Cultured (PMID 20828867)
- [Quercetin results in decreased positive regulation of NIK/NF-kappaB signaling] which results in decreased activity of ALOX5 protein, in Blood, Leukocytes, Mononuclear, Cells, Cultured (PMID 20828867)
- [Quercetin results in decreased positive regulation of NIK/NF-kappaB signaling] which results in decreased chemical synthesis of Dinoprostone, in Blood, Leukocytes, Mononuclear, Cells, Cultured (PMID 20828867)
- [Quercetin results in decreased positive regulation of NIK/NF-kappaB signaling] which results in decreased expression of NOS2 mRNA, in Blood, Leukocytes, Mononuclear, Cells, Cultured (PMID 20828867)
- [Quercetin results in decreased positive regulation of NIK/NF-kappaB signaling] which results in decreased expression of PTGS2 mRNA, in Blood, Leukocytes, Mononuclear, Cells, Cultured (PMID 20828867)
- N-(2-(4-bromocinnamylamino)ethyl)-5-isoquinolinesulfonamide inhibits the reaction [Quercetin results in increased positive regulation of nitric oxide biosynthetic process], in Human Umbilical Vein Endothelial Cells (PMID 22488414)
- Quercetin results in increased positive regulation of nitric oxide biosynthetic process, in Human Umbilical Vein Endothelial Cells (PMID 22488414)
- Quercetin results in increased positive regulation of osteoblast differentiation, in Bone Marrow (PMID 37690812)
- Acetylcysteine inhibits the reaction [Quercetin results in increased positive regulation of p38MAPK cascade], in MCF-7 Cells (PMID 20083342)
- dorsomorphin inhibits the reaction [Quercetin results in increased positive regulation of p38MAPK cascade], in MCF-7 Cells (PMID 20083342)
- MAP3K5 protein promotes the reaction [Quercetin results in increased positive regulation of p38MAPK cascade], in MCF-7 Cells (PMID 20083342)
- PRKAA1 protein promotes the reaction [Quercetin results in increased positive regulation of p38MAPK cascade], in MCF-7 Cells (PMID 20083342)
- Quercetin inhibits the reaction [IL1A protein results in increased positive regulation of p38MAPK cascade], in Fetal Blood, Mast Cells, Cells, Cultured (PMID 16532021)
- Quercetin inhibits the reaction [IL1A protein results in increased positive regulation of p38MAPK cascade], in Mast Cells, Cell Line, Tumor (PMID 16532021)
- Quercetin inhibits the reaction [IL1B protein results in increased positive regulation of p38MAPK cascade], in Synovial Membrane, Fibroblasts, Cells, Cultured (PMID 22592909)
- Quercetin inhibits the reaction [Paclitaxel results in increased positive regulation of p38MAPK cascade], in HeLa Cells (PMID 11597122)
- Quercetin inhibits the reaction [Paclitaxel results in increased positive regulation of p38MAPK cascade], in MCF-7 Cells (PMID 11597122)
- Quercetin results in increased positive regulation of p38MAPK cascade, in Stomach, Cell Line, Tumor (PMID 24647664)
- Quercetin results in increased positive regulation of p38MAPK cascade, in Aorta, Endothelial Cells, Cells, Cultured (PMID 27454768)
- Quercetin results in increased positive regulation of p38MAPK cascade, in MCF-7 Cells (PMID 20083342)
- SB 203580 inhibits the reaction [Quercetin results in increased positive regulation of p38MAPK cascade], in MCF-7 Cells (PMID 20083342)
- Quercetin inhibits the reaction [CXCL8 protein results in increased positive regulation of peptidyl-tyrosine autophosphorylation], in Jurkat Cells (PMID 22387535)
- Quercetin inhibits the reaction [[CXCL8 protein results in increased positive regulation of peptidyl-tyrosine autophosphorylation] which results in increased phosphorylation of LCK protein], in Jurkat Cells (PMID 22387535)
- Quercetin results in decreased positive regulation of phagocytosis, in Monocytes, Cell Line (PMID 17958546)
- Quercetin inhibits the reaction [[Guanosine 5'-O-(3-Thiotriphosphate) co-treated with Tetradecanoylphorbol Acetate] results in increased positive regulation of phospholipase A2 activity], in Blood Platelets (PMID 8928743)
- Quercetin inhibits the reaction [[[Guanosine 5'-O-(3-Thiotriphosphate) co-treated with Tetradecanoylphorbol Acetate] results in increased positive regulation of phospholipase A2 activity] which results in increased abundance of Arachidonic Acid], in Blood Platelets (PMID 8928743)
- Quercetin inhibits the reaction [[Guanosine 5'-O-(3-Thiotriphosphate) co-treated with Tetradecanoylphorbol Acetate] results in increased positive regulation of phospholipase D activity], in Blood Platelets (PMID 8928743)
- Quercetin inhibits the reaction [[[Guanosine 5'-O-(3-Thiotriphosphate) co-treated with Tetradecanoylphorbol Acetate] results in increased positive regulation of phospholipase D activity] which results in increased abundance of Phosphatidic Acids], in Blood Platelets (PMID 8928743)
- Quercetin inhibits the reaction [Guanosine 5'-O-(3-Thiotriphosphate) results in increased positive regulation of phospholipase D activity], in Blood Platelets (PMID 8928743)
- Quercetin inhibits the reaction [[Guanosine 5'-O-(3-Thiotriphosphate) results in increased positive regulation of phospholipase D activity] which results in decreased abundance of Phosphatidic Acids], in Blood Platelets (PMID 8928743)
- Quercetin results in decreased positive regulation of prostaglandin biosynthetic process, in Synovial Membrane, Fibroblasts, Cells, Cultured (PMID 22592909)
- [Quercetin results in decreased positive regulation of prostaglandin biosynthetic process] which results in decreased abundance of Dinoprostone, in Synovial Membrane, Fibroblasts, Cells, Cultured (PMID 22592909)
- Quercetin inhibits the reaction [Doxorubicin results in increased positive regulation of prostaglandin secretion], in HL-60 Cells (PMID 25687049)
- Quercetin inhibits the reaction [[Doxorubicin results in increased positive regulation of prostaglandin secretion] which results in increased secretion of Dinoprostone], in HL-60 Cells (PMID 25687049)
- Quercetin results in increased positive regulation of protein import into nucleus, in Pleura, Epithelial Cells, Cell Line, Tumor (PMID 25896339)
- Quercetin results in increased positive regulation of protein import into nucleus, in Liver, Cell Line, Tumor (PMID 20728021)
- Quercetin results in increased positive regulation of protein import into nucleus, in Lung, Epithelial Cells (PMID 23099361)
- [Quercetin results in increased positive regulation of protein import into nucleus] which affects the localization of and results in increased activity of NFE2L2 protein, in Pleura, Epithelial Cells, Cell Line, Tumor (PMID 25896339)
- [Quercetin results in increased positive regulation of protein import into nucleus] which affects the localization of FOXO3 protein, in Lung, Epithelial Cells (PMID 23099361)
- [Quercetin results in increased positive regulation of protein import into nucleus] which affects the localization of SREBF2 protein, in Liver, Cell Line, Tumor (PMID 20728021)
- Acetylcysteine inhibits the reaction [Quercetin results in increased positive regulation of reactive oxygen species biosynthetic process], in MCF-7 Cells (PMID 20083342)
- Emulsions promotes the reaction [Quercetin inhibits the reaction [Paraquat results in increased positive regulation of reactive oxygen species biosynthetic process]], in Lymphocytes (PMID 32527420)
- [Quercetin co-treated with hyperoside] inhibits the reaction [Hydrogen Peroxide results in increased positive regulation of reactive oxygen species biosynthetic process], in Prostate, Cell Line, Tumor (PMID 25354548)
- Quercetin inhibits the reaction [Cisplatin results in increased positive regulation of reactive oxygen species biosynthetic process], in Ovary, Cell Line, Tumor (PMID 24999622)
- Quercetin inhibits the reaction [Glucose results in increased positive regulation of reactive oxygen species biosynthetic process], in Hep G2 Cells (PMID 23647015)
- Quercetin inhibits the reaction [Hydrogen Peroxide results in increased positive regulation of reactive oxygen species biosynthetic process], in Human Umbilical Vein Endothelial Cells, Cell Line, Transformed (PMID 22902249)
- Quercetin inhibits the reaction [Hydrogen Peroxide results in increased positive regulation of reactive oxygen species biosynthetic process], in HL-60 Cells (PMID 12874837)
- Quercetin inhibits the reaction [Lipopolysaccharides results in increased positive regulation of reactive oxygen species biosynthetic process], in Aorta, Endothelial Cells, Cells, Cultured (PMID 27454768)
- Quercetin inhibits the reaction [[Methionine deficiency co-treated with Choline deficiency] results in increased positive regulation of reactive oxygen species biosynthetic process], in Liver, Cell Line, Tumor (PMID 25712622)
- Quercetin inhibits the reaction [o,p'-DDT results in increased positive regulation of reactive oxygen species biosynthetic process], in Liver, Hepatocytes, Cell Line (PMID 35122929)
- Quercetin inhibits the reaction [Palmitates results in increased positive regulation of reactive oxygen species biosynthetic process], in Human Umbilical Vein Endothelial Cells (PMID 23504962)
